S-adenosyl-L-methionine biosynthesis in Xylella fastidiosa (strain Temecula1 / ATCC 700964)

Class: Amino-acid biosynthesis

Sub-pathway: S-adenosyl-L-methionine from L-methionine
Step 1 of 1: S-adenosylmethionine synthase, gene metK (PD_1677), UniProt Q87AY6, EC 2.5.1.6
  L-methionine + ATP + H2O = S-adenosyl-L-methionine + phosphate + diphosphate [RHEA:21080]
  Cofactors: Mg(2+), K(+)
  Location: Cytoplasm
  Evidence for the pathway: by sequence model
